Pathway figure: The network of the metabolic pathways potentially related to SBPH resistance in the SBPH-resistant rice plant
Paper: Omics-Based Comparative Transcriptional Profiling of Two Contrasting Rice Genotypes during Early Infestation by Small Brown Planthopper. Weilin Zhang, et al. Int J Mol Sci. 2015 Dec;16(12):28746-28764. PMC4691075, Figure 2

Caption: The network of the metabolic pathways potentially related to SBPH resistance in the SBPH-resistant rice plant. The up-regulated metabolic pathway was marked with red box and the red arrows denote the steps in the up-regulated metabolic pathways; the down-regulated metabolic pathway was marked with green box and the green arrows denote the steps in the down-regulated metabolic pathways. Abreviations: IAA, indole-3-acetic acid; SAM, S-adenosyl-methionine; Dc-SAM, decarboxylated S-adenosylmethionine; VLCFA, the very long chain fatty acid; TCA cycle, tricarboxylicacidcycle acid cycle.
